Organism: Homo sapiens
Source: HGNC, mainclass

Members (5):
BAGE, BAGE2, BAGE3, BAGE4, BAGE5

Category: BAGE family